anditomin biosynthesis

15 reactions in ModelSEED biochemistry, ordered through shared intermediates.

1. unnamed reaction (rxn42512): 2 S-Adenosyl-L-methionine + Acetyl-CoA + 3 Malonyl-CoA => 4 CoA + 3 CO2 + 2 S-Adenosyl-homocysteine + 3,5-dimethylorsellinate
2. unnamed reaction (rxn42826): O2 + Donor-H2 + 3,5-dimethylorsellinate <=> H2O + Acceptor + 4,6-dihydroxy-2-(hydroxymethyl)-3,5-dimethylbenzoate
3. unnamed reaction (rxn46091): H+ + 4,6-dihydroxy-2-(hydroxymethyl)-3,5-dimethylbenzoate <=> H2O + 5,7-dihydroxy-4,6-dimethylphthalide
4. unnamed reaction (rxn43217): Farnesyldiphosphate + 5,7-dihydroxy-4,6-dimethylphthalide <=> PPi + H+ + farnesyl-5,7-dihydroxy-4,6-dimethylphthalide
5. unnamed reaction (rxn46494): O2 + Donor-H2 + farnesyl-5,7-dihydroxy-4,6-dimethylphthalide <=> H2O + Acceptor + epoxyfarnesyl-5,7-dihydroxy-4,6-dimethylphthalide
6. unnamed reaction (rxn44081): H+ + epoxyfarnesyl-5,7-dihydroxy-4,6-dimethylphthalide => preandiloid A
7. unnamed reaction (rxn42750): Acceptor + preandiloid A <=> Donor-H2 + preandiloid B
8. unnamed reaction (rxn45055): Acceptor + preandiloid B <=> Donor-H2 + preandiloid C
9. unnamed reaction (rxn47942): O2 + 2-Oxoglutarate + Donor-H2 + preandiloid C <=> H2O + CO2 + Succinate + Acceptor + andiconin
10. unnamed reaction (rxn41386): NADPH + O2 + H+ + andiconin => H2O + NADP + andilesin D
11. unnamed reaction (rxn44059): Donor-H2 + andilesin D <=> Acceptor + andilesin A
12. unnamed reaction (rxn45901): Acetyl-CoA + andilesin A <=> CoA + acetyl-andilesin A
13. unnamed reaction (rxn43605): acetyl-andilesin A => Acetate + H+ + andilesin B
14. unnamed reaction (rxn40569): Donor-H2 + andilesin B <=> Acceptor + andilesin C. EC 1.1.99.-
15. unnamed reaction (rxn48447): O2 + 2-Oxoglutarate + andilesin C => H2O + CO2 + Succinate + anditomin

Classes: Secondary Metabolite Biosynthesis